An enzyme class
Reactions measured:
- (S)-Mandelate + Acceptor <-> Reduced acceptor + alpha-Oxo-benzeneacetic acid
- Riboflavin-5-phosphate + (S)-Mandelate <-> Reduced FMN + alpha-Oxo-benzeneacetic acid
- Acceptor + Ethyl (S)-mandelate <-> Reduced acceptor + Ethyl 2-oxo-2-phenylacetate
- Acceptor + Methyl (S)-mandelate <-> Reduced acceptor + Methyl 2-oxo-2-phenylacetate

EC 1.1.99.31, (S)-mandelate dehydrogenase (SABIO-RK enzyme)
Other names: (S)-2-hydroxy-2-phenylacetate:acceptor 2-oxidoreductase; MDH
Class: Oxidoreductases > Acting on the CH-OH group of donors > With other acceptors